# PyrR regulon

Organism: Lactobacillus johnsonii NCC 533
Source: RegPrecise 3
Regulator type: RNA regulatory element
Size: 9 genes in 4 operons
Method: comparative genomics reconstruction; positions are relative to the first gene's start codon

Regulated operons:
- pyrF-pyrE. Element: TAAACTTTAAACGGT... at -115 (score 25.8). Genes: pyrF (LJ1282): Orotidine 5'-phosphate decarboxylase (EC 4.1.1.23); pyrE (LJ1283): Orotate phosphoribosyltransferase (EC 2.4.2.10).
- pyrP. Element: GATGACCTTTAATAT... at -158 (score 55.6). Genes: pyrP (LJ0709): Xanthine/uracil permease.
- pyrB-pyrC-carA-carB-pyrR. Element: GTCAACCATTTAATT... at -126 (score 46.5). Genes: pyrB (LJ1279): Aspartate carbamoyltransferase (EC 2.1.3.2); pyrC (LJ1278): Dihydroorotase (EC 3.5.2.3); carA (LJ1277): Carbamoyl-phosphate synthase small chain (EC 6.3.5.5); carB (LJ1276): Carbamoyl-phosphate synthase large chain (EC 6.3.5.5); pyrR (LJ1275): Uracil phosphoribosyltransferase (EC 2.4.2.9) / Pyrimidine operon regulatory protein PyrR.
- pyrR. Element: AATGTCCTTTAAAAT... at -98 (score 61.1). Genes: pyrR (LJ1280): Uracil phosphoribosyltransferase (EC 2.4.2.9) / Pyrimidine operon regulatory protein PyrR.

Biological process: Pyrimidine metabolism
Effector: PyrR
Regulator family: RF00515
Regulog: PyrR - Lactobacillaceae
